Organism: Pseudoalteromonas translucida (strain TAC 125)

Sub-pathway: L-valine from pyruvate
Step 2 of 4: Ketol-acid reductoisomerase (NADP(+)), gene ilvC (PSHAa0849), UniProt Q3IE45, EC 1.1.1.86
  (2R)-2,3-dihydroxy-3-methylbutanoate + NADP(+) = (2S)-2-acetolactate + NADPH + H(+) [RHEA:22068]
  (2R,3R)-2,3-dihydroxy-3-methylpentanoate + NADP(+) = (S)-2-ethyl-2-hydroxy-3-oxobutanoate + NADPH + H(+) [RHEA:13493]
  Cofactors: Mg(2+)
  Evidence for the pathway: by sequence model
Step 3 of 4: Dihydroxy-acid dehydratase 1, gene ilvD1 (PSHAa2769), UniProt Q3IJH1, EC 4.2.1.9
  (2R)-2,3-dihydroxy-3-methylbutanoate => 3-methyl-2-oxobutanoate + H2O [RHEA:24809]
  (2R,3R)-2,3-dihydroxy-3-methylpentanoate => (S)-3-methyl-2-oxopentanoate + H2O [RHEA:27694]
  Cofactors: [2Fe-2S] cluster, Mg(2+)
  Function: Functions in the biosynthesis of branched-chain amino acids. Catalyzes the dehydration of (2R,3R)-2,3-dihydroxy-3-methylpentanoate (2,3-dihydroxy-3-methylvalerate) into 2-oxo-3-methylpentanoate (2-oxo-3-methylvalerate) and of (2R)-2,3-dihydroxy-3-methylbutanoate (2,3-dihydroxyisovalerate) into 2-oxo-3-methylbutanoate (2-oxoisovalerate), the penultimate precursor to L-isoleucine and L-valine, respectively.
  Evidence for the pathway: by sequence model
Step 3 of 4: Dihydroxy-acid dehydratase 2, gene ilvD2 (PSHAb0129), UniProt Q3ID04, EC 4.2.1.9
  (2R)-2,3-dihydroxy-3-methylbutanoate => 3-methyl-2-oxobutanoate + H2O [RHEA:24809]
  (2R,3R)-2,3-dihydroxy-3-methylpentanoate => (S)-3-methyl-2-oxopentanoate + H2O [RHEA:27694]
  Cofactors: [2Fe-2S] cluster, Mg(2+)
  Function: Functions in the biosynthesis of branched-chain amino acids. Catalyzes the dehydration of (2R,3R)-2,3-dihydroxy-3-methylpentanoate (2,3-dihydroxy-3-methylvalerate) into 2-oxo-3-methylpentanoate (2-oxo-3-methylvalerate) and of (2R)-2,3-dihydroxy-3-methylbutanoate (2,3-dihydroxyisovalerate) into 2-oxo-3-methylbutanoate (2-oxoisovalerate), the penultimate precursor to L-isoleucine and L-valine, respectively.
  Evidence for the pathway: by sequence model

Pathway: L-valine biosynthesis (amino-acid biosynthesis) in Pseudoalteromonas translucida (strain TAC 125).
